NRAS (Homo sapiens): relations recorded in PhosphoSitePlus

NRAS has its phosphorylation controlled by SRC [PMID 20860994, 22322096, 25157176, 25884760, 26617336]; STK19 [PMID 30712867, 32156748].
NRAS has its state changed by SRC [PMID 1379346, 1604323, 1708307, 7542586, 7898932, 8125934 and 87 more].